EC 3.2.1.174: rhamnogalacturonan rhamnohydrolase

Reaction catalysed:
- Exohydrolysis of the alpha-L-Rha-(1->4)-alpha-D-GalA bond in rhamnogalacturonan oligosaccharides with initial inversion of configuration releasing beta-L-rhamnose from the non-reducing end of rhamnogalacturonan oligosaccharides
Other names: RG alpha-L-rhamnopyranohydrolase; RG-rhamnohydrolase
Comments:
- The enzyme is part of the degradation system for rhamnogalacturonan I in Aspergillus aculeatus.
Class: Hydrolases (EC 3.-.-.-) > Glycosylases (EC 3.2.-.-) > Glycosidases, i.e. enzymes hydrolyzing O- and S-glycosyl compounds (EC 3.2.1.-)
